KPNA1: innate immunity interactions
Curated in InnateDB. Organism: Homo sapiens.

AICDA physically associates with KPNA1 (physical association). pull down, B cell, Burkitt lymphoma cell line, PMID 19412186
WAS (WASp) physically associates with KPNA1 (physical association). coimmunoprecipitation, epithelial cell, cervical carcinoma cell, PMID 24872192